Protein: RPS15 (ribosomal protein S15)
Species: Homo sapiens
Database: PhosphoSitePlus regulatory sites
Protein type: RNA-binding; Ribosomal
UniProt: P62841

Modified sites with a known effect (1):
- T136 phosphorylation: GRPGIGAtHSSRFIP | process: translation, induced | note: neuronal degeneration;  cap-dependent and cap-independent reporter translation | PMID 24725412
